Long-Term Mastication Changed Salivary Metabolomic Profiles
Long-Term Mastication Changed Salivary Metabolomic Profiles. Yoji Saeki, et al. Metabolites. 2022 Jul;12(7):660. PMC9322701, F3

Box plot of metabolite concentration of individual pathways. Urea and glutamate cycle, TCA cycles, and glycolytic pathway. The horizontal bars of the box plots indicate the maximum, 75%, 50%, 25%, and minimum values of the data. The Y-axis indicates concentration (μmol/L). FDR-corrected **** p < 0.0001, *** p < 0.001, and * p < 0.05 by the paired Wilcoxon test.
